PhsR regulon
Shewanella putrefaciens CN-32, RegPrecise 3

Biological process: Thiosulfate reduction
Effector: Thiosulfate
Regulator family: LuxR
Regulator locus tag: Sputcn32_0534
Regulog: PhsR - Shewanellaceae
Regulator type: Transcription factor
Regulation mode: activator
Size: 2 genes in 1 operons
Method: comparative genomics reconstruction; positions are relative to the first gene's start codon

Regulated operons:
- phsB-phsC. Site: CCCTATGTGGTTTACCACAATATC at -2484 (score 6.6). Genes: phsB (Sputcn32_0612): Thiosulfate reductase electron transport protein phsB; phsC (Sputcn32_0613): Thiosulfate reductase cytochrome B subunit.
